PRDM15 (Homo sapiens): relations recorded in Comparative Toxicogenomics Database
Gene-to-gene relations here were derived automatically, often by joining two papers through a shared chemical. They need not mean that one gene acts on the other.

PRDM15 is affected by Aflatoxin B2 alpha [PMID 30157460]; Arsenic [PMID 25304211]; CGP 52608 [PMID 28238834]; FR900359 [PMID 37730182]; acrolein [PMID 32699268, 32845096]; aflatoxin B1 [PMID 30157460]; all-trans-retinoic acid [PMID 33167477]; alpha-pinene [PMID 32699268]; aristolochic acid A [PMID 33212167]; benzo[a]pyrene diol epoxide I [PMID 19150397]; benzo[e]pyrene [PMID 30157460]; cisplatin [PMID 27392435]; crocidolite asbestos [PMID 29523930]; dicrotophos [PMID 28302478]; doxorubicin [PMID 29803840]; gallic acid [PMID 34408198]; methapyrilene [PMID 30157460]; ozone [PMID 32699268, 32845096]; trichostatin A [PMID 28542535]; urethane [PMID 28818685]; valproic acid [PMID 19101580, 25979313, 29154799]; volatile organic compound [PMID 32699268].
PRDM15 is in a complex with RORA.